proteinase 3
Class: enzyme
Family: S1: Chymotrypsin
Genes: human PRTN3; mouse Prtn3; rat Prtn3

Ligands:
1. azapro-3 (inhibitor, inhibition, selective; pKi 5.8; human; PMID 22209715)
2. compound 11 [PMID: 29442501] (inhibitor, inhibition, selective; pKi 8.3; human; PMID 29442501)
3. compound 4g [PMID: 22595175] (inhibitor, inhibition; pIC50 5.8; human; PMID 22595175)